Polypeptide chain elongation in Solidesulfovibrio magneticus (strain ATCC 700980 / DSM 13731 / RS-1) (Desulfovibrio magneticus)

Class: Protein biosynthesis

Member: Elongation factor P, gene efp (DMR_23980), UniProt C4XT92
  Location: Cytoplasm
  Function: Involved in peptide bond synthesis. Stimulates efficient translation and peptide-bond synthesis on native or reconstituted 70S ribosomes in vitro. Probably functions indirectly by altering the affinity of the ribosome for aminoacyl-tRNA, thus increasing their reactivity as acceptors for peptidyl transferase.
  Evidence for the pathway: by sequence model
